YNCN0007W (SGD:S000006645)
GO-CAM causal activity model. Organism: Saccharomyces cerevisiae S288C.

Annotated activities:
- YNCN0007W acts in translational elongation [curator inference: PMID 9023104]
- YNCN0007W has triplet codon-amino acid adaptor activity [match to sequence model: PMID 9023104]
Other statements:
- YNCN0007W (located in cytosol) [curator inference: PMID 9023104]